Pathway figure: Pyridoxal-5′-phosphate (PLP)-dependent pathways suggested in modulating the neurotoxic triad underlying epileptogenesis
Paper: Canine Idiopathic Epilepsy as a Natural Animal Model for Human Epilepsy: A Scoping Review Highlighting Metabolic Perspectives Beyond the Brain. Giulia Cabri, et al. Nutrients. 2026 Jun;18(11). PMC13258797, F3

Caption: Schematic overview of pyridoxal-5′-phosphate (PLP)-dependent pathways suggested in modulating the neurotoxic triad underlying epileptogenesis. Solid arrows indicate biochemical reactions or metabolic conversions, with PLP labels highlighting PLP-dependent enzymatic steps; dashed arrows indicate proposed indirect mechanistic links or downstream effects; and blunt-ended lines indicate inhibitory modulation. Downward arrows indicate a reduction in the indicated process or mediator. PLP: pyridoxal-5′-phosphate; NMDA: N-methyl-D-aspartate; GAD: glutamate decarboxylase; CBS: cystathionine β-synthase; CSE: cystathionine γ-lyase; TAK1: transforming growth factor-β-activated kinase 1; TNF: tumour necrosis factor; NF-κB: nuclear factor kappa B; JNK: c-Jun N-terminal kinase; IL: interleukin. Created in BioRender.com
